EC 3.6.1.31: phosphoribosyl-ATP diphosphatase (BRENDA)
Reaction: 1-(5-phospho-beta-D-ribosyl)-ATP + H2O = 1-(5-phospho-beta-D-ribosyl)-AMP + diphosphate
Class: Hydrolases > Acting on acid anhydrides > In phosphorus-containing anhydrides
Synonyms: HisE, More, phosphoribosyl-ATP pyrophosphatase, phosphoribosyl-ATP pyrophosphohydrolase, phosphoribosyladenosine triphosphate pyrophosphatase, PRA-PH
BRENDA pathways: histidine metabolism
KEGG pathways: Biosynthesis of secondary metabolites; Histidine metabolism
MetaCyc pathways: L-histidine biosynthesis

Protein:
- Salmonella enterica subsp. enterica serovar Typhimurium, Saccharomyces cerevisiae, Arabidopsis sp. [Smith 1965, Keesey 1979, Fujimori 1998]
- A0A1E3M7W2 (bifunctional phosphoribosyl-ATP diphosphohydrolase/phosphoribosyl-AMP cyclohydrolase, i.e. EC 3.6.1.31/3.5.4.19, respectively); Acinetobacter baumannii [Fisher 2023]
- hisE (P9WMM9) (gene hisE); Mycobacterium tuberculosis, Mycobacterium tuberculosis H37Rv [Javid-Majd 2008]

Natural substrates and products:
- HisE essentiality for growth in vitro; Mycobacterium tuberculosis, Mycobacterium tuberculosis H37Rv [Javid-Majd 2008]
- 1-(5-phosphoribosyl)-ATP + H2O => 1-(5-phosphoribosyl)-AMP + diphosphate (phosphoribosyl-ATP pyrophosphohydrolase is the second enzyme in the histidine-biosynthetic pathway, irreversibly hydrolyzing phosphoribosyl-ATP to phosphoribosyl-AMP and pyrophosphate); Mycobacterium tuberculosis, Mycobacterium tuberculosis H37Rv [Javid-Majd 2008]
- N-1-(5'-phosphoribosyl)-ATP + H2O -> N-1-(5'-phosphoribosyl)-AMP + diphosphate (enzyme of histidine biosynthesis pathway); Salmonella enterica subsp. enterica serovar Typhimurium, Saccharomyces cerevisiae, Arabidopsis sp. [Smith 1965, Keesey 1979, Fujimori 1998]

Substrates and products:
- no substrate: 1-(5-phospho-beta-D-ribosyl)-ADP; Acinetobacter baumannii [Fisher 2023]
- 1-(5-phospho-beta-D-ribosyl)-ATP + H2O -> 1-(5-phospho-beta-D-ribosyl)-AMP + diphosphate; Acinetobacter baumannii [Fisher 2023]
- 1-(5-phosphoribosyl)-ATP + H2O => 1-(5-phosphoribosyl)-AMP + diphosphate (active site structure, overview); Mycobacterium tuberculosis, Mycobacterium tuberculosis H37Rv [Javid-Majd 2008]
- N-1-(5'-phosphoribosyl)-ATP + H2O -> N-1-(5'-phosphoribosyl)-AMP + diphosphate; Saccharomyces cerevisiae, Arabidopsis sp. [Keesey 1979, Fujimori 1998]
- N-1-(5'-phosphoribosyl)-ATP + H2O => N-1-(5'-phosphoribosyl)-AMP + diphosphate; Salmonella enterica subsp. enterica serovar Typhimurium [Smith 1965]

Metals and ions:
- Mg2+; Mycobacterium tuberculosis [Javid-Majd 2008]
- Mg2+ (required, optimum concentration 0.03 M); Salmonella enterica subsp. enterica serovar Typhimurium [Smith 1965]

Inhibitors (-):
- 1-(5-phospho-beta-D-ribosyl)-ADP (inhibits HisIE-catalyzed N-(5'-phospho-D-ribosylformimino)-5-amino-1-(5-phospho-D-ribosyl)-4-imidazolecarboxamide formation from 1-(5-phospho-beta-D-ribosyl)-ATP but not from -(5-phospho-beta-D-ribosyl)-AMP, i.e. binds to the phosphohydrolase active site); Acinetobacter baumannii [Fisher 2023]
- EDTA; Salmonella enterica subsp. enterica serovar Typhimurium [Smith 1965]

KM:
- 0.004 mM for 1-(5-phospho-beta-D-ribosyl)-ATP (pH 7.5, temperature not specified in the publication); Acinetobacter baumannii [Fisher 2023]
- 0.008 mM for 1-(5-phospho-beta-D-ribosyl)-ATP (pH 7.0, temperature not specified in the publication); Acinetobacter baumannii [Fisher 2023]
- 0.01 mM for 1-(5-phospho-beta-D-ribosyl)-ATP (pH 8.0, temperature not specified in the publication); Acinetobacter baumannii [Fisher 2023]
- 0.022 mM for N-1-(5'-phosphoribosyl)-ATP; Salmonella enterica subsp. enterica serovar Typhimurium [Smith 1965]

kcat:
- 2.8 s-1 for 1-(5-phospho-beta-D-ribosyl)-ATP (pH 7.0, temperature not specified in the publication); Acinetobacter baumannii [Fisher 2023]
- 5.6 s-1 for 1-(5-phospho-beta-D-ribosyl)-ATP (pH 7.5, temperature not specified in the publication); Acinetobacter baumannii [Fisher 2023]
- 9.6 s-1 for 1-(5-phospho-beta-D-ribosyl)-ATP (pH 8.0, temperature not specified in the publication); Acinetobacter baumannii [Fisher 2023]

Specific activity:
- 0.003 µmol/min/mg; Salmonella enterica subsp. enterica serovar Typhimurium [Smith 1965]
- 332 µmol/min/mg (purified enzyme); Saccharomyces cerevisiae [Keesey 1979]

Variants:
- a truncated version of the enzyme-containing only the C-terminal (HisE) domain is catalytically active, and synthesizes 1-(5-phospho-beta-D-ribosyl)-AMP, the substrate for the cyclohydrolysis reaction; Acinetobacter baumannii [Fisher 2023]

Subunits:
- structure comparisons, overview; Mycobacterium tuberculosis [Javid-Majd 2008]
- dimer (2 * 95000, gel filtration, SDS-PAGE); Saccharomyces cerevisiae [Keesey 1979]
- homodimer (the biological unit of the protein is a homodimer, with an active site on each subunit composed of residues exclusively from that subunit, the protein is composed of five alpha-helices with connecting loops); Mycobacterium tuberculosis [Javid-Majd 2008]

Molecular weight:
- 31670 Da (calculated from amino acid sequence); Arabidopsis sp. [Fujimori 1998]
- 43000 Da (sucrose density gradient centrifugation); Salmonella enterica subsp. enterica serovar Typhimurium [Smith 1965]
- 95000 Da (SDS-PAGE); Saccharomyces cerevisiae [Keesey 1979]

pH optimum:
- 9; Salmonella enterica subsp. enterica serovar Typhimurium [Smith 1965]

pH range:
- 7-10 (75% of maximum activity at pH 7, 79% of maximum activity at pH 10); Salmonella enterica subsp. enterica serovar Typhimurium [Smith 1965]

Crystal structure:
- native and selenomethionine-labeled, uncomplexed enzyme in two crystal forms, hanging-drop vapor diffusion method, 10 mg/ml protein in 20 mM HEPES, pH 7.5, mixing of protein solution and reservoir buffer containing 100 mM sodium cacodylate pH 6.5, 1.0 M sodium citrate, 0.1 M guanidinium hydrochloride in a 1:1 ratio, 4 days, X-ray structure determination and analysis at 1.25 A and 1.79 A resolution, respectively; Mycobacterium tuberculosis [Javid-Majd 2008]

Cloning:
- in Escherichia coli; Arabidopsis sp. [Fujimori 1998]

Application:
- drug development (because of its essentiality for growth in vitro, HisE is a potential drug target for tuberculosis); Mycobacterium tuberculosis [Javid-Majd 2008]

Names used:
- the enzyme is a member of the alpha-helical nucleoside-triphosphate pyrophosphatase superfamily; Mycobacterium tuberculosis [Javid-Majd 2008]
- HisE; Mycobacterium tuberculosis [Javid-Majd 2008]
- HisIE; Acinetobacter baumannii [Fisher 2023]
- phosphoribosyl-ATP pyrophosphohydrolase; Mycobacterium tuberculosis [Javid-Majd 2008]

kcat/KM Value [1/(mM*s)]:
- 1400 (pH 7.5, temperature not specified in the publication); Acinetobacter baumannii [Fisher 2023]
- 350 (pH 7.0, temperature not specified in the publication); Acinetobacter baumannii [Fisher 2023]
- 960 (pH 8.0, temperature not specified in the publication); Acinetobacter baumannii [Fisher 2023]

References:
[Smith 1965] Smith, D.W.E.; Ames, B.N. Phosphoribosyladenosine monophosphate, an intermediate in histidine biosynthesis (1965), J. Biol. Chem., 240, 3056-3063.
[Keesey 1979] Keesey, J.K.; Bigelis, R.; Fink, G.R. The product of the his4 gene cluster in Saccharomyces cerevisiae. A trifunctional polypeptide (1979), J. Biol. Chem., 254, 7427-7433.
[Fujimori 1998] Fujimori, K.; Ohta, D. Isolation and characterization of a histidine biosynthetic gene in Arabidopsis encoding a polypeptide with two separate domains for phosphoribosyl-ATP pyrophosphohydrolase and phosphoribosyl-AMP cyclohydrolase (1998), Plant Physiol., 118, 275-283.
[Javid-Majd 2008] Javid-Majd, F.; Yang, D.; Ioerger, T.R.; Sacchettini, J.C. The 1.25 A resolution structure of phosphoribosyl-ATP pyrophosphohydrolase from Mycobacterium tuberculosis (2008), Acta Crystallogr. Sect. D, 64, 627-635.
[Fisher 2023] Fisher, G.; Pecaver, E.; Read, B.J.; Leese, S.K.; Laing, E.; Dickson, A.L.; Czekster, C.M.; da Silva, R.G. Catalytic cycle of the bifunctional enzyme phosphoribosyl-ATP pyrophosphohydrolase/phosphoribosyl-AMP cyclohydrolase (2023), ACS Catal., 13, 7669-7679.